Pathway figure: The benzylisoquinoline alkaloid (BIA) pathway
Paper: Recent Progress in the Metabolic Engineering of Alkaloids in Plant Systems. Weslee S. Glenn, et al. Curr Opin Biotechnol. ;24(2):354-365. PMC3552043, F2

Caption: (a) The benzylisoquinoline alkaloid (BIA) pathway. NCS, norcoclaurine synthase; 6-OMT, norcoclaurine 6-O-methyltransferase; CNMT, coclaurine-N-methyltransferase; 4′-OMT, 3′-hydroxy-N-methylcoclaurine-4′-O-methyltransferase; DRS, 1,2- dehydroreticuline synthase; DRR, 1,2-dehydroreticulene reductase; BBE, berberine bridge enzyme; SMT, scoulerine 9-O-methyltransferase; MAO, bacterial monoamine oxidase; CYP2D6, human cytochrome P450 enzyme; CYP80G2, CYP719B1 and CYP719A1, plant cytochrome P450 enzymes. (b) The morphinan alkaloid pathway. CODM, codeine O-demethylase; T6ODM, thebaine 6-O-demethylase; COR, codeinone reductase.
